Organism: Homo sapiens

Regulation collected from pathway and interaction resources:
FAAP24 (Fanconi anemia core complex-associated protein 24) activates [this gene product] [BioGRID, DIP, HINT, HPRD, IntAct, Lit-BM-17, SPIKE, Wang; PMID 23999858, 23932590, 17289582, 18285517, 24003026, 33961781, 18995830, 20064461, 20347428, 20347429, 19622405, 21331524]
ATR (Serine/threonine-protein kinase ATR) acts on [this gene product] [PhosphoSite, REACH, Sparser; PMID 23698467, 25906194, 26194820, 27398742, 27908669]
PLK1 (Serine/threonine-protein kinase PLK1) inhibits [this gene product] [ACSN, SPIKE; PMID 18931676, 19270156, 19622404, 19686080, 19680264]
CENPX (Centromere protein X) activates [this gene product] [HINT, SIGNOR; PMID 20347428, 22510687, 20347429]
FANCA (Fanconi anemia group A protein) activates [this gene product] [HINT, Wang; PMID 17289582, 17396147]
FANCB (Fanconi anemia group B protein) activates [this gene product] [HINT, Wang; PMID 17289582, 17396147]
BTRC+CUL1+SKP1 complex inhibits [this gene product] [SPIKE; PMID 19680264]
Signalling regulators without a cited paper, each activates [this gene product]: FANCD2, FANCE, FANCI, FANCL [Wang]
FOXP3 (Forkhead box protein P3) regulates transcription of [this gene product] [HTRIdb; PMID 20554955]
Phosphorylation at Ser1045 by ATR [PhosphoSite, REACH, Sparser; PMID 23698467, 25906194, 26194820, 27398742, 27908669]
Binding partners, no direction known: APP [HINT, InnateDB; PMID 21244100, 21832049]; CENPS+CENPX [SPIKE; PMID 20347418, 20347429]

Intercellular roles and location: intracellular, transmembrane

Target: FANCM
Identifier: Q8IYD8
Protein name: Fanconi anemia group M protein